Curated chemical-gene interactions, Comparative Toxicogenomics Database
Organism: organism not stated

The compound results in increased activity of protein:
- TST (PMID 19891443)

Interactions in context:
- [the compound results in increased activity of TST protein] promotes the reaction [TST protein binds to and results in increased metabolism of Cyanides] (PMID 19891443)
- [[the compound results in increased activity of TST protein] promotes the reaction [TST protein binds to and results in increased metabolism of Cyanides]] which results in increased chemical synthesis of thiocyanate (PMID 19891443)

Compound: Sulfur (MeSH D013455)
